Klrg1
Organism: Mus musculus
Protein name: Killer cell lectin-like receptor subfamily G member 1

Ligands in cell-cell communication lists:
- Cdh1 (Cadherin-1): listed by Cain 2020, CellChatDB v2, CellTalkDB, ConnectomeDB2025, LIANA mouse consensus, NicheNet v1, Skelly 2018; CDH1 signalling; cell-cell contact; predicted; PMID 19604491, 16461340
- A0A0R4IZW5: listed by OmniPath ligrecextra; PMID 16904340, 19604491, 16461340
- Cdh2 (Cadherin-2): listed by ConnectomeDB2025; PMID 16461340, 19855082
- Cdh4 (Cadherin-4): listed by ConnectomeDB2025; PMID 16461340